Organism: Escherichia coli K-12 MG1655
EC: 3.5.1.28
Location: Cell outer membrane; Lipid-anchor (Probable)
General function: Involved in N-acetylmuramoyl-L-alanine amidase activity
Specific function: Hydrolyzes the link between N-acetylmuramoyl residues and L-amino acid residues in certain cell-wall glycopeptides

Reactions:
GlcNAc-1,6-anhMurNAc-L-Ala-?-D-Glu-DAP-D-Ala + Water => N-acetyl-β-D-glucosamine(anhydrous)-N-acetylmuramate + L-Ala-gamma-D-Glu-DAP-D-Ala

Pathways:
1,6-anhydro-N-acetylmuramic acid recycling (PW002064)

Metabolites:
Water

Gene Ontology:
Function: catalytic activity; hydrolase activity; hydrolase activity, acting on carbon-nitrogen (but not peptide) bonds; hydrolase activity, acting on carbon-nitrogen (but not peptide) bonds, in linear amides; N-acetylmuramoyl-L-alanine amidase activity
Process: aminoglycan metabolic process; carbohydrate metabolic process; glycosaminoglycan metabolic process; metabolic process; peptidoglycan catabolic process; peptidoglycan metabolic process; polysaccharide metabolic process; primary metabolic process

References:
PMID 9278503, PMID 16738553, PMID 8905232

Protein: N-acetylmuramoyl-L-alanine amidase AmiD (amiD, b0867, UniProt P75820)